Pathway figure: Prognostic Values and Underlying Regulatory Network of Cohesin Subunits in Esophageal Carcinoma
Paper: Prognostic Values and Underlying Regulatory Network of Cohesin Subunits in Esophageal Carcinoma. Wenqiang Gan, et al. J Cancer. 2022;13(5):1588-1602. PMC8965109, F9
Automatic matches of the figure's words to Homo sapiens gene names (unchecked): ANAPC1, PRKDC, TFDP2, BUB1, SMAD5, BMPR1A, ACVR1B, SMAD4, ACVR2B, SP1, STAG1, RBL1, SMC1A, USP1, RAD21, RAD50, SMC3, ZFYVE16, ZFYVE9, TOPBP1, EP300, CDK2, STAG2, CREBBP, NCOA2, CDKN1B, BRIP1, ROCK1, MED12, NCOA3, NBN, PIK3CB, MED13, MED13L, PTPN11, MSH6, GPAM, CTNNB1, PIK3CA, CBL, PIK3C2A, XIAP, CUL2, RB1CC1, LAMC1, ARHGEF12, APAF1, APPL1, ROCK2, SOS1
Automatic matches of the figure's words to Mus musculus gene names (unchecked): Anapc1, Prkdc, Tfdp2, Bub1, Smad5, Bmpr1a, Acvr1b, Smad4, Acvr2b, Sp1, Stag1, Rbl1, Smc1a, Usp1, Rad21, Rad50, Smc3, Zfyve16, Zfyve9, Topbp1, Ep300, Cdk2, Stag2, Crebbp, Ncoa2, Cdkn1b, Brip1, Rock1, Med12, Ncoa3, Nbn, Pik3cb, Med13, Med13l, Ptpn11, Msh6, Gpam, Ctnnb1, Pik3ca, Cbl, Pik3c2a, Xiap, Cul2, Rb1cc1, Lamc1, Arhgef12, Apaf1, Appl1, Rock2, Sos1

Caption: Cohesin subunit-mediated PPI network construction. The node color reflects the source of the proteins. Black represents the four subunits of cohesin. Green represents the proteins related with TGF-β signaling. Blue represents cell cycle-related proteins. Pink indicates proteins which participate in the pluripotency of stem cells pathways, and red refers to proteins that participate in the pathway in cancer. Purple and yellow denote molecules that participate in adenocarcinoma and EAC, respectively.
